Map: DNA adduct formation (cancer)
KEGG network variation map nt06250, Homo sapiens
Category: Disease view; Cancer signaling

[Members]
  4-ABP to DNA adducts (N01369): 4-ABP -- CYP1A2 >> NAT1 -> N-OAc-ABP == DNA
  PhIP to DNA adducts (N01370): PhIP -- CYP1A2 >> NAT2 -> N-OAc-PhIP == DNA
  PhIP to DNA adducts (N01371): PhIP -- CYP1A2 >> SULT1A -> N-sulfonyloxy-PhIP == DNA
  IQ to DNA adducts (N01372): IQ -- CYP1A2 >> (NAT1,NAT2) -> N-Acetoxy-IQ == DNA
  MeIQx to DNA adducts (N01373): MeIQx -- CYP1A2 >> NAT2 -> N-Acetoxy-MeIQx == DNA
  BaP to DNA adducts (N01374): BaP -- (CYP1A1,CYP1B1) >> EPHX1 >> (CYP1A1,CYP1B1) -> BPDE == DNA
  DMBA to DNA adducts (N01375): DMBA -- CYP1A1 >> EPHX1 >> CYP1A1 -> DMBADE == DNA
  Melphalan to DNA adducts/cross-links (N01376): Melphalan == DNA
  Thiotepa to DNA adducts/cross-links (N01377): Thiotepa == DNA
  AFB1 to DNA adducts (N01378): AFB1 -- (CYP3A4,CYP1A2) -> AFB1-exo-8,9-epoxide == DNA
  NNK to DNA adducts (N01379): NNK -- (CYP2A6,CYP2A13) -> C19563 -> C19564 == DNA
  NNK to DNA adducts (N01380): NNK -- (CYP2A6,CYP2A13) -> C19566 -> C19568 -> C20302 == DNA
  NNK to DNA adducts (N01381): NNK -- (AKR1C2,CBR1,HSD11B1) >> (CYP2A6,CYP2A13) -> C19577 -> C19568 -> C20302 == DNA
  NNK to DNA adducts (N01382): NNK -- (AKR1C2,CBR1,HSD11B1) >> (CYP2A6,CYP2A13) -> C19580 -> C19581 == DNA
  NDMA to DNA adducts (N01383): NMDA -- CYP2E1 -> C20301 -> C20302 == DNA
  EO to DNA adducts (N01384): EO == DNA
  VC to DNA adducts (N01385): VC -- CYP2E1 -> CEO == DNA
  DCE to DNA adducts (N01386): DCE -- GST -> C20304 -> C14874 == DNA
  SM to DNA adducts/cross-links (N01387): SM == DNA
